MNXR158536: Very-Long-Chain (3R)-3-Hydroxyacyl Coenzyme A Dehydratase

Reaction: 3(S)-Hydroxy-Docosa-13,16,19-All-Cis-Trienoyl Coenzyme A (MNXM744535) = Trans,Cis,Cis,Cis-2,13,16,19-Docosatetraenoyl Coenzyme A (MNXM744590) + H2O (WATER)
Mass and charge balanced.
Compounds:
- 3(S)-Hydroxy-Docosa-13,16,19-All-Cis-Trienoyl Coenzyme A (MNXM744535; biggM:M00712), C43H68N7O18P3S, charge -4, SMILES CCC=CC/C=C\C/C=C\CCCCCCCCC[C@H](O)CC(=O)SCCNC(=O)CCNC(=O)[C@H](O)C(C)(C)COP(=O)([O-])OP(=O)([O-])OC[C@H]1O[C@@H](N2C=NC3=C(N)N=CN=C32)[C@H](O)[C@@H]1OP(=O)([O-])[O-]
- Trans,Cis,Cis,Cis-2,13,16,19-Docosatetraenoyl Coenzyme A (MNXM744590; biggM:M03006), C43H66N7O17P3S, charge -4, SMILES CC/C=C\C/C=C\C/C=C\CCCCCCCCC/C=C/C(=O)SCCNC(=O)CCNC(=O)[C@H](O)C(C)(C)COP(=O)([O-])OP(=O)([O-])OC[C@H]1O[C@@H](N2C=NC3=C(N)N=CN=C32)[C@H](O)[C@@H]1OP(=O)([O-])[O-]
- H2O (WATER; mnx:WATER), H2O, charge 0, SMILES [H]O[H]

The same reaction in each source database:
- BiGG HMR_2542 (Very-Long-Chain (3R)-3-Hydroxyacyl Coenzyme A Dehydratase): H2O H2O + Trans,Cis,Cis,Cis-2,13,16,19-Docosatetraenoyl Coenzyme A = 3(S)-Hydroxy-Docosa-13,16,19-All-Cis-Trienoyl Coenzyme A
